hsa-miR-211-3p
Organism: Homo sapiens
Identifier: MIMAT0022694

Regulation collected from pathway and interaction resources:
- MITF (Microphthalmia-associated transcription factor) regulates transcription of hsa-miR-211-3p [TransmiR; PMID 21072171]
- MMP9 (Matrix metalloproteinase-9) regulates transcription of hsa-miR-211-3p [TransmiR; PMID 23183822]